Curated lipid reactions of one Mus musculus enzyme (SwissLipids):

- 1,2-diacyl-sn-glycero-3-phosphocholine => 1,2-diacyl-sn-glycero-3-phosphocholine [RHEA:38572]
- 1,2-diacyl-sn-glycero-3-phospho-1D-myo-inositol => 1,2-diacyl-sn-glycero-3-phospho-1D-myo-inositol [RHEA:38692]
- 1-hexadecanoyl-2-(5Z,8Z,11Z,14Z-eicosatetraenoyl)-sn-glycero-3-phosphoethanolamine => 1-hexadecanoyl-2-(5Z,8Z,11Z,14Z-eicosatetraenoyl)-sn-glycero-3-phosphoethanolamine [RHEA:46493]
- N-(hexadecanoyl)-sphing-4-enine-1-phosphocholine => N-(hexadecanoyl)-sphing-4-enine-1-phosphocholine [RHEA:46497]
- 1,2-dihexadecanoyl-sn-glycero-3-phosphocholine => 1,2-dihexadecanoyl-sn-glycero-3-phosphocholine [RHEA:46489]

This is Pltp (Phospholipid transfer protein, P55065), Mus musculus.